Pathway figure: Circadian Dysregulation of the TGFB/SMAD4 Pathway Modulates Metastatic Properties and Cell Fate Decisions in Pancreatic Cancer Cells
Paper: Circadian Dysregulation of the TGFβ/SMAD4 Pathway Modulates Metastatic Properties and Cell Fate Decisions in Pancreatic Cancer Cells. Yin Li, et al. iScience. 2020 Oct 23;23(10):101551. PMC7522758, GA1
Text mining of the figure suggests these Homo sapiens genes: SMAD4, SMAD3, SMAD7, CRY1, IMPACT, TF

Caption: Figure.
